The canonical and noncanonical regulatory pathways of Nrf2 signaling
p62 links autophagy and Nrf2 signaling. Tao Jiang, et al. Free Radic Biol Med. ;88(0 0):199-204. PMC4628872, F1

The canonical and noncanonical regulatory pathways of Nrf2 signaling. (1) Canonical pathway: under normal conditions, Nrf2 is bound to the E3 ubiquitin ligase adaptor protein Keap1, which leads to its ubiquitylation and proteasomal degradation. When Keap1 is challenged with ROS or electrophiles, critical cysteines are modified, blocking Nrf2 ubiquitylation, increasing the level of Nrf2 and activating the ARE-mediated transcription. (2) Noncanonical pathway: when autophagic flux is compromised and p62 accumulates, Keap1 is sequestered by p62 and can no longer bind Nrf2, leading to increased Nrf2 signaling. (3) Autophagy pathway: the pathway can be dysregulated by the blockage of autophagosome maturation (e.g. deletion of Atg7 or Atg5) or the fusion of autophagosome-lysosome (e.g. arsenic treatment).

Candidate Homo sapiens genes, from OCR of the figure and alias matching: KEAP1, MAF, GCLM, ATG7, ATG5
